The Pellicle Polysaccharide Export Porin (PelB) Family (TC 1.B.85)

Transporter Classification Database family. Class 1: Channels/Pores; subclass 1.B: β-Barrel Porins.

The Pellicle Polysaccharide Export Porin (PelB) Family The pellicle (PEL) polysaccharide is synthesized by the opportunistic pathogen Pseudomonas aeruginosa and is an important biofilm constituent, critical for bacterial virulence and persistence. PEL is a cationic polymer that promotes cell-cell interactions within the biofilm matrix through electrostatic interactions with extracellular DNA. Translocation of PEL across the outer membrane probably occurs via PelB, a membrane-embedded porin with a large periplasmic domain predicted to contain 19 tetratricopeptide repeats (TPRs). TPR-containing domains are typically involved in protein-protein interactions which might serve as a periplasmic scaffold to recruits other components of the PEL secretion apparatus. Marmont et al. 2017 showed that the TPR domain of PelB interacts with PelA, an enzyme with PEL deacetylase and hydrolase activities. Repeats 9-14, which are required for the cellular localization of PelA with PelB are also essential for PEL-dependent biofilm formation. The interaction between PelA and PelB is direct, and the deacetylase activity of PelA increases as its hydrolase activity decreases when these proteins interact. Thus, the TPR-containing domain of PelB localizes PelA to the PEL secretion apparatus within the periplasm, and this may allow for efficient deacetylation of PEL before it is exported from the cell (Marmont et al. 2017).